Ortholog: LIM domain-containing protein
KEGG ortholog K16682
Symbol: AJUBA, LIMD1, WTIP

Pathways
Hippo signaling pathway (map04390)
Hippo signaling pathway - fly (map04391)
Hippo signaling pathway - multiple species (map04392)
Cadherin signaling (map04519)

Functional classification
KEGG Orthology (KO) > Brite Hierarchies > Protein families: genetic information processing > Messenger RNA biogenesis
KEGG Orthology (KO) > Brite Hierarchies > Protein families: genetic information processing > Chromosome and associated proteins
Messenger RNA biogenesis > Eukaryotic type > mRNA surveillance and transport factors > mRNA cycle factors > Common to processing body (P body) and stress granule
Chromosome and associated proteins > Eukaryotic type > Sister chromatid separation proteins > Aurora kinases > Regulators of Aurora kinases

Genes in model organisms
Homo sapiens (human): WTIP, AJUBA, LIMD1
Mus musculus (house mouse): Wtip, Ajuba, Limd1
Drosophila melanogaster (fruit fly): jub
Rattus norvegicus (rat): Limd1, Wtip, Ajuba
Danio rerio (zebrafish): limd1a, wtip, ajuba

References
Hirota T et al. Aurora-A and an interacting activator, the LIM protein Ajuba, are required for mitotic commitment in human cells. Cell 114:585-98 (2003) doi:10.1016/S0092-8674(03)00642-1
Das Thakur M et al. Ajuba LIM proteins are negative regulators of the Hippo signaling pathway. Curr Biol 20:657-62 (2010) doi:10.1016/j.cub.2010.02.035
